Gtpbp4 (MGI:MGI:1916487)
GO-CAM causal activity model. Organism: Mus musculus.

Annotated activities:
- Gtpbp4 acts causally upstream of or within maturation of LSU-rRNA from tricistronic rRNA transcript (SSU-rRNA, 5.8S rRNA, LSU-rRNA) [PMID 25190460]